Olfr905 (MGI:MGI:3030739)
Organism: Mus musculus
Type: Gene Ontology causal activity model

Annotated activities:
- Or8b1c acts causally upstream of or within G protein-coupled receptor signaling pathway [PMID 14611657]
- Or8b1c acts causally upstream of or within sensory perception of smell [PMID 14611657]
- Or8b1c has olfactory receptor activity [PMID 14611657]
Other statements:
- Or8b1c (located in membrane) [PMID 14611657]